Hepatomegaly
Organism: Homo sapiens
Source: DisGeNet, disease

Members (41):
1. A1BG, ABCC3, ACOT1, ADAMTS5, ADAMTSL2, AHR, AKR7A3, ALDH1B1, ATG5, CABCOCO1, CAMK2A, COPS3, CRYGD, CYBA, CYP1A1, CYP1A2, CYP1B1, DAPK2, DSCAM, FGF12, GALNT13, GPR155, HDC, IGKC, KLF11, LEPR, MBOAT2, MLC1, MYO1B, NR1H2, NR1H4, NR1I2, NR1I3, PEPD, PPARA, PRSS35, SBSPON, SESN2, SLC29A3, STAC3, TRIM37